Pathway figure: Requirement of the Arf6-based mesenchymal pathway in both mesenchymal-type and amoeboid-type cancer invasion
Paper: Arf6 and its ZEB1-EPB41L5 mesenchymal axis are required for both mesenchymal- and amoeboid-type invasion of cancer cells. Haruka Handa, et al. Small GTPases. 2018;9(5):420-426. PMC5997150, F2
Possible Homo sapiens genes, matched automatically to the figure's text: EGF, HGF, LPA, ARF6, ZEB1, EPB41L5, RHOA, RAC1

Caption: Requirement of the Arf6-based mesenchymal pathway in both mesenchymal-type and amoeboid-type cancer invasion. Several receptor tyrosine kinases (RTKs), including those for epidermal growth factor (EGF) and hepatocyte growth factor (HGF), as well as G-protein-coupled receptors (GPCRs) for lysophosphatidic acid (LPA), are known to activate RhoA and Rac1 to promote cancer invasiveness; in which RhoA is preferentially required for amoeboid-type invasion, whereas Rac1 is required for mesenchymal-type invasion. We show that the Arf6-AMAP1-EPB41L5 pathway, activated either by EGF or by LPA, is essential for both mesenchymal-type and amoeboid-type invasion. EPB41L5 is a mesenchymal-specific protein primarily induced by ZEB1 in breast cancer. ZEB1, as well as EPB41L5, are also necessary for both mesenchymal-type and amoeboid-type invasion. We propose that, for cancer therapeutics, blocking Arf6, such as by inhibition of the mevalonate pathway, might be more effective than blocking RhoA or Rac1. It should be noted that blocking Arf6 may also effectively decrease the drug resistance of cancer cells, if cells overexpress the Arf6-based pathway (see text).
